NLRP3 (NLR family, pyrin domain containing 3)
Signalling relations curated in SPIKE. Organism: Homo sapiens.

Interacts with: PYCARD (Y2H) [PMID 11250163]